Schematic model depicting the proposed signaling pathway in SREBP-mediated LHR mRNA downregulation
SREBP Plays a Regulatory Role in LH/hCG Receptor mRNA Expression in Human Granulosa-Lutein Cells. Yin-Xia Li, et al. J Clin Endocrinol Metab. 2019 Oct;104(10):4783-4792. PMC6736214, F7

Schematic model depicting the proposed signaling pathway in SREBP-mediated LHR mRNA downregulation. Inhibition of HMG-CoA by atorvastatin activates SREBP, resulting in the activation of transcription of gene-encoding enzymes in sterol metabolism, including LRBP. LRBP binds LHR mRNA and accelerates LHR mRNA degradation by a previously described mechanism from our laboratory (). Reduced levels of LHR mRNA cause decreased levels of LHR expression on the cell surface, which diminishes the responsiveness of the ovary for progesterone production in response to LH.
